A mathematical model (Homo sapiens)

66. V_PAO_AD: Acetylspermidine <=> Putrescine
   modifiers: Acetylspermine (lowers the rate), Spermidine (lowers the rate), Spermine (lowers the rate), Acetylspermidine
   rate = cytosol * function_4_V_PAO_AD_1(Kmadpao, Kmaspao, Kmdpao, Kmspao, Vmpao, species_3, species_4, species_5, species_6)
   with Kmadpao = 14, Kmaspao = 0.6, Kmdpao = 50, Kmspao = 15, Vmpao = 621
67. V_PAO_AS: Acetylspermine <=> Spermidine
   modifiers: Acetylspermidine (lowers the rate), Spermine (lowers the rate), Spermidine, Acetylspermine
   rate = cytosol * function_4_V_PAO_AS_1(Kmadpao, Kmaspao, Kmdpao, Kmspao, Vmpao, species_3, species_4, species_5, species_6)
   with Kmadpao = 14, Kmaspao = 0.6, Kmdpao = 50, Kmspao = 15, Vmpao = 621
68. V_SPDS: dcSAM + Putrescine <=> Spermidine
   modifiers: dcSAM, Putrescine, Spermidine
   rate = cytosol * function_4_V_SPDS_1(KaSpds, Kiaspds, Kidspds, Kpspds, Vmspds, species_1, species_2, species_4)
   with KaSpds = 0.3, Kiaspds = 0.8, Kidspds = 100, Kpspds = 40, Vmspds = 657
69. V_SPMS: dcSAM + Spermidine <=> Spermine
   modifiers: dcSAM, Spermine, Spermidine
   rate = cytosol * function_4_V_SPMS_1(Kaspms, Kdspms, Kiaspms, Kisspms, Vmspms, species_1, species_3, species_4)
   with Kaspms = 0.1, Kdspms = 60, Kiaspms = 0.06, Kisspms = 25, Vmspms = 193.8
70. V_COA: Acetyl-CoA => CoA
   modifier: Acetyl-CoA
   rate = cytosol * parameter_15 * species_8
71. V_ACCOA: CoA => Acetyl-CoA
   modifier: CoA
   rate = cytosol * parameter_14 * species_9
72. V_PUT_efflux: Putrescine => (nothing)
   modifier: Putrescine
   rate = cytosol * k1 * species_2
   with k1 = 0.6
73. V_AD_efflux: Acetylspermidine => (nothing)
   modifier: Acetylspermidine
   rate = cytosol * k1 * species_6
   with k1 = 0.6

Rules and equations
- tot_cfol = c_5mf + c_2cf + c_1cf + c_10f + c_dhf + c_thf
- tot_mfol = m_thf + m_2cf + m_1cf + m_10f
- daytime = time - 24 * floor(time / 24)
- aa_input = {breakfast if 7 <= daytime and daytime <= 10; otherwise {lunch if 12 <= daytime and daytime <= 15; otherwise {dinner if 18 <= daytime and daytime <= 21; otherwise fasting}}}
- b_met = aa_input * b_met_basal
- b_ser = aa_input * b_ser_basal
- V_oGly_b = aa_input * V_oGly_b_basal
- V_oCys_b = aa_input * V_oCys_b_basal
- V_oGlu_b = aa_input * V_oGlu_b_basal
- parameter_14 = parameter_16
- parameter_15 = 3 * parameter_16
- parameter_17 = species_3 + species_4
- parameter_18 = 100 * parameter_16 / 0.24
- d(parameter_1)/dt = 60 * parameter_7 * 1 / (1 + parameter_5 * (species_4 + species_3)) - parameter_6 * parameter_4 * parameter_1
- d(parameter_2)/dt = 60 * parameter_9 * (1 - 1 / (1 + parameter_5 * (species_4 + species_3))) - parameter_8 * 1 / (1 + parameter_5 * (species_4 + species_3)) * parameter_2
- d(parameter_3)/dt = 60 * parameter_11 * 1 / (1 + parameter_5 * (species_4 + species_3)) - parameter_10 * parameter_3
- d(parameter_4)/dt = 1 * parameter_13 * (1 - 1 / (1 + parameter_5 * 0.01 * (species_4 + species_3))) - parameter_12 * parameter_4

Functions
- Constant_flux__reversible(v) = v
- function_4_VmNE_1(HCHO, k1_mNE, k2_mNE, m_2cf, m_thf, mito) = mito * (k1_mNE * m_thf * HCHO - k2_mNE * m_2cf)
- function_4_b_cys_loss_1(b_cys) = 0.1 * b_cys
- function_4_V_ODC_1(Kipodc, Kmodc, parameter_1, species_2, species_7) = parameter_1 * species_7 / (Kmodc * (1 + species_2 / Kipodc) + species_7)
- function_4_V_PAO_AS_1(Kmadpao, Kmaspao, Kmdpao, Kmspao, Vmpao, species_3, species_4, species_5, species_6) = Vmpao * species_5 / (Kmaspao * (1 + species_6 / Kmadpao + species_5 / Kmaspao + species_4 / Kmdpao + species_3 / Kmspao))
- function_4_gluconeogenesis_ser_1(c_ser) = 1.2 * c_ser
- function_4_V_CTGL_1(K_cyt_CTGL, Vm_CTGL, cyt) = Vm_CTGL * cyt / (K_cyt_CTGL + cyt)
- function_4_V_GR_1(K_NADPH_GR, K_gsg_GR, NADPH, Vm_GR, c_gsg) = Vm_GR * c_gsg * NADPH / ((K_gsg_GR + c_gsg) * (K_NADPH_GR + NADPH))
- function_4_V_GCS_1(H2O2, K_cys_GCS, K_glu_GCS, Ka_GCS, Ke_GCS, Ki_GCS, Kp_GCS, Vm_GCS, c_cys, c_glu, c_gsh, glc, ssH2O2) = Vm_GCS * (c_cys * c_glu - glc / Ke_GCS) / (K_cys_GCS * K_glu_GCS + c_glu * K_cys_GCS + c_cys * (K_glu_GCS * (1 + c_gsh / Ki_GCS) + c_glu) + glc / Kp_GCS + c_gsh / Ki_GCS) * (H2O2 + Ka_GCS) / (ssH2O2 + Ka_GCS)
- function_4_b_glu_loss_1(b_glu) = 0.1 * b_glu
- function_4_V_GS_1(K_glc_GS, K_gly_GS, Ke_GS, Kp_GS, Vm_GS, c_gly, c_gsh, glc) = Vm_GS * (c_gly * glc - c_gsh / Ke_GS) / (K_gly_GS * K_glc_GS + glc * K_gly_GS + c_gly * (K_glc_GS + glc) + c_gsh / Kp_GS)
- function_4_V_DNMT_1(Ki_DNMT, Km_DNMT, Vm_DNMT, sah, sam) = Vm_DNMT * sam / (Km_DNMT * (1 + sah / Ki_DNMT) + sam)
- function_4_V_ART_1(K_10f_ART, K_aic_ART, Vm_ART, aic, c_10f) = Vm_ART * c_10f * aic / ((K_10f_ART + c_10f) * (K_aic_ART + aic))
- function_4_b_gsg_loss_1(b_gsg) = 7.5 * b_gsg
- function_4_VcFTD_1(K_10f_FTD, Vm_cFTD, c_10f) = Vm_cFTD * c_10f / (K_10f_FTD + c_10f)
- function_4_V_MATI_1(Ki_MAT1, Km_MAT1, Vm_MAT1, c_gsg, met, sam) = Vm_MAT1 * met / (Km_MAT1 + met) * (0.23 + 0.8 * exp((-0.0026) * sam)) * (Ki_MAT1 + 66.71) / (Ki_MAT1 + c_gsg)
- function_4_V_SAMDC_1(Kapsamdc, Kiasamdc, Kissamdc, Kmsamdc, parameter_3, sam, species_1, species_2, species_3) = parameter_3 / (1 + species_3 / Kissamdc) * sam / (Kmsamdc * (1 + Kapsamdc / species_2 + species_1 / Kiasamdc) + sam)
- function_4_V_GDC_1(K_gly_GDC, K_thf_GDC, Vm_GDC, m_gly, m_thf) = Vm_GDC * m_thf * m_gly / ((K_thf_GDC + m_thf) * (K_gly_GDC + m_gly))
- function_4_cys_usage_1(c_cys) = 0.35 * c_cys^2 / 200
- function_4_c_glu_usage_1(c_glu) = 0.07 * c_glu
- function_4_V_DHFR_1(K_NADPH_DHFR, K_dhf_DHFR, NADPH, Vm_DHFR, c_dhf) = Vm_DHFR * c_dhf * NADPH / ((K_dhf_DHFR + c_dhf) * (K_NADPH_DHFR + NADPH))
- function_4_V_MATIII_1(Ka_MAT3, Ki_MAT3, Km_MAT3, Vm_MAT3, c_gsg, met, sam) = Vm_MAT3 * met^1.21 / (Km_MAT3 + met^1.21) * (1 + 7.2 * sam^2 / (Ka_MAT3^2 + sam^2)) * (Ki_MAT3 + 66.71) / (Ki_MAT3 + c_gsg)
- function_4_b_cys_cystine_conv_1(b_cys) = 0.25 * b_cys
- function_4_V_GPX_1(H2O2, K_H2O2_GPX, K_gsh_GPX, Vm_GPX, c_gsh) = Vm_GPX * (c_gsh / (K_gsh_GPX + c_gsh))^2 * H2O2 / (K_H2O2_GPX + H2O2)
- function_4_b_gsh_loss_1(b_gsh) = 0.7 * b_gsh
- function_4_V_SSAT_S_1(C, Kmaccoassat, Kmcoassat, Kmdssat, Kmsssat, parameter_2, species_3, species_4, species_8, species_9) = 1 / C * parameter_2 * species_3 * species_8 / (Kmsssat * (1 + species_4 / Kmdssat) * Kmaccoassat * (1 + species_9 / Kmcoassat) + Kmaccoassat * (1 + species_9 / Kmcoassat) * species_3 + Kmsssat * (1 + species_4 / Kmdssat) * species_8 + species_3 * species_8)
- function_4_b_gsg_decomp_1(b_gsg) = 67.5 * b_gsg
- function_4_b_gly_loss_1(b_gly) = 0.1 * b_gly
- function_4_VmFTD_1(K_10f_FTD, Vm_mFTD, m_10f) = Vm_mFTD * m_10f / (K_10f_FTD + m_10f)
- function_4_b_gsh_decomp_1(b_gsh) = 90 * b_gsh
- function_4_V_TS_1(DUMP, K_2cf_TS, K_DUMP_TS, Vm_TS, c_2cf) = Vm_TS * DUMP * c_2cf / ((K_DUMP_TS + DUMP) * (K_2cf_TS + c_2cf))
- function_4_V_PGT_1(GAR, K_10f_PGT, K_GAR_PGT, Vm_PGT, c_10f) = Vm_PGT * c_10f * GAR / ((K_10f_PGT + c_10f) * (K_GAR_PGT + GAR))
- function_4_VcNE_1(HCHO, c_2cf, c_thf, cytosol, k1_cNE, k2_cNE) = cytosol * (k1_cNE * c_thf * HCHO - k2_cNE * c_2cf)
- function_4_VmHCOOHc_1(c_coo, cytosol, k_in_coo, k_out_coo, m_coo, mito) = k_in_coo * m_coo * mito / 3 - k_out_coo * c_coo * cytosol
- function_4_c_gsg_degr_1(c_gsg) = 0.1 * c_gsg
- function_4_c_gsh_degr_1(c_gsh) = 0.002 * c_gsh
- function_4_V_SSAT_D_1(Kmaccoassat, Kmcoassat, Kmdssat, Kmsssat, parameter_2, species_3, species_4, species_8, species_9) = parameter_2 * species_4 * species_8 / (Kmdssat * (1 + species_3 / Kmsssat) * Kmaccoassat * (1 + species_9 / Kmcoassat) + Kmaccoassat * (1 + species_9 / Kmcoassat) * species_4 + Kmdssat * (1 + species_3 / Kmsssat) * species_8 + species_4 * species_8)
- function_4_VcFTS_1(K_coo_cFTS, K_thf_cFTS, Vm_cFTS, c_coo, c_thf) = Vm_cFTS * c_thf * c_coo / ((K_thf_cFTS + c_thf) * (K_coo_cFTS + c_coo))
- function_4_V_c_gshLb_1(K_gshLb, V_gshLb, c_gsh, cytosol, h_gshLb) = cytosol * V_gshLb * c_gsh^h_gshLb / (K_gshLb^h_gshLb + c_gsh^h_gshLb)
- function_4_V_PAO_AD_1(Kmadpao, Kmaspao, Kmdpao, Kmspao, Vmpao, species_3, species_4, species_5, species_6) = Vmpao * species_6 / (Kmadpao * (1 + species_6 / Kmadpao + species_5 / Kmaspao + species_4 / Kmdpao + species_3 / Kmspao))
- function_4_V_SPDS_1(KaSpds, Kiaspds, Kidspds, Kpspds, Vmspds, species_1, species_2, species_4) = Vmspds * species_1 * species_2 / (Kiaspds * Kpspds * (1 + species_4 / Kidspds) + Kpspds * species_1 + KaSpds * (1 + species_4 / Kidspds) * species_2 + species_1 * species_2)
- function_4_V_SPMS_1(Kaspms, Kdspms, Kiaspms, Kisspms, Vmspms, species_1, species_3, species_4) = Vmspms * species_1 * species_4 / (Kiaspms * Kdspms * (1 + species_3 / Kisspms) + Kdspms * species_1 + Kaspms * (1 + species_3 / Kisspms) * species_4 + species_1 * species_4)
- MM(Vmax, Km, S) = Vmax * S / (Km + S)
- MM_twosubst(Vmax, Km1, Km2, S1, S2) = Vmax * S1 * S2 / ((Km1 + S1) * (Km2 + S2))
- function_4_V_b_MET_c_1(K_bmetc, V_bmetc, b_met, cytosol, k_out_met, met) = cytosol * (MM(V_bmetc, K_bmetc, b_met) - k_out_met * met)
- function_4_VmMTCH_1(K_10f_MTCH, K_1cf_MTCH, Vf_mMTCH, Vr_MTCH, m_10f, m_1cf) = MM(Vf_mMTCH, K_1cf_MTCH, m_1cf) - MM(Vr_MTCH, K_10f_MTCH, m_10f)
- function_4_VmFTS_1(K_10f_mFTS, K_coo_mFTS, K_thf_mFTS, Vf_mFTS, Vr_mFTS, m_10f, m_coo, m_thf) = MM_twosubst(Vf_mFTS, K_thf_mFTS, K_coo_mFTS, m_thf, m_coo) - MM(Vr_mFTS, K_10f_mFTS, m_10f)
- function_4_VmSERc_1(K_cser, K_mser, V_cser, V_mser, c_ser, cytosol, m_ser, mito) = (MM(V_mser, K_mser, m_ser) * mito / 3 - MM(V_cser, K_cser, c_ser)) * cytosol
- function_4_V_DMGD_1(K_dmg_DMGD, K_thf_DMGD, Vm_DMGD, dmg, m_thf, mito) = mito * MM_twosubst(Vm_DMGD, K_thf_DMGD, K_dmg_DMGD, m_thf, dmg)
- function_4_V_MTHFR_1(K_2cf_MTHFR, K_NADPH_MTHFR, NADPH, Vm_MTHFR, c_2cf, sah, sam) = MM_twosubst(Vm_MTHFR, K_2cf_MTHFR, K_NADPH_MTHFR, c_2cf, NADPH) * 72 / (10 + sam - sah)
- function_4_V_SAHH_1(K_hcy_SAHH, K_sah_SAHH, Vf_SAHH, Vr_SAHH, hcy, sah) = MM(Vf_SAHH, K_sah_SAHH, sah) - MM(Vr_SAHH, K_hcy_SAHH, hcy)
- function_4_V_c_gsgHb_1(K_gsgHb, V_gsgHb, c_gsg, cytosol) = cytosol * MM(V_gsgHb, K_gsgHb, c_gsg)
- function_4_VmGLYc_1(K_cgly, K_mgly, V_cgly, V_mgly, c_gly, cytosol, m_gly, mito) = MM(V_mgly, K_mgly, m_gly) * mito * 1 / 3 - MM(V_cgly, K_cgly, c_gly) * cytosol
- function_4_VcSHMT_1(K_2cf_SHMT, K_gly_SHMT, K_ser_SHMT, K_thf_SHMT, Vf_cSHMT, Vr_cSHMT, c_2cf, c_gly, c_ser, c_thf) = MM_twosubst(Vf_cSHMT, K_thf_SHMT, K_ser_SHMT, c_thf, c_ser) - MM_twosubst(Vr_cSHMT, K_gly_SHMT, K_2cf_SHMT, c_gly, c_2cf)
- function_4_V_BHMT_1(BET, H2O2, K_bet_BHMT, K_hcy_BHMT, Ki_BHMT, Vm_BHMT, cytosol, hcy, sah, sam, ssH2O2) = cytosol * exp((-0.0021) * (sam + sah)) * exp(0.0021 * 102.6) * MM_twosubst(Vm_BHMT, K_hcy_BHMT, K_bet_BHMT, hcy, BET) * (ssH2O2 + Ki_BHMT) / (H2O2 + Ki_BHMT)
- function_4_V_CBS_1(H2O2, K_hcy_CBS, K_ser_CBS, Ka_CBS, Vm_CBS, c_ser, hcy, sah, sam, ssH2O2) = MM_twosubst(Vm_CBS, K_hcy_CBS, K_ser_CBS, hcy, c_ser) * ((30 / 102.59)^2 + 1) / ((30 / (sam + sah))^2 + 1) * (H2O2 + Ka_CBS) / (ssH2O2 + Ka_CBS)
- function_4_V_c_gshHb_1(K_gshHb, V_gshHb, c_gsh, cytosol) = cytosol * MM(V_gshHb, K_gshHb, c_gsh)
- function_4_V_b_SER_c_1(K_bserc, V_bserc, b_ser, c_ser, cytosol, k_out_ser) = cytosol * (MM(V_bserc, K_bserc, b_ser) - k_out_ser * c_ser)
- function_4_V_b_GLY_c_1(K_bglyc, V_bglyc, b_gly, c_gly, cytosol, k_out_gly) = cytosol * (MM(V_bglyc, K_bglyc, b_gly) - k_out_gly * c_gly)
- function_4_VmMTD_1(K_1cf_MTD, K_2cf_MTD, Vf_mMTD, Vr_MTD, m_1cf, m_2cf) = MM(Vf_mMTD, K_2cf_MTD, m_2cf) - MM(Vr_MTD, K_1cf_MTD, m_1cf)
- function_4_VmSHMT_1(K_2cf_SHMT, K_gly_SHMT, K_ser_SHMT, K_thf_SHMT, Vf_mSHMT, Vr_mSHMT, m_2cf, m_gly, m_ser, m_thf) = MM_twosubst(Vf_mSHMT, K_thf_SHMT, K_ser_SHMT, m_thf, m_ser) - MM_twosubst(Vr_mSHMT, K_gly_SHMT, K_2cf_SHMT, m_gly, m_2cf)
- function_4_V_b_GLU_c_1(K_bglutc, V_bglutc, b_glu, c_glu, cytosol, k_out_glu) = cytosol * (MM(V_bglutc, K_bglutc, b_glu) - k_out_glu * c_glu)
- function_4_VcMTD_1(K_1cf_MTD, K_2cf_MTD, Vf_cMTD, Vr_cMTD, c_1cf, c_2cf) = MM(Vf_cMTD, K_2cf_MTD, c_2cf) - MM(Vr_cMTD, K_1cf_MTD, c_1cf)
- function_4_V_b_CYS_c_1(K_bcysc, V_bcysc, b_cys, cytosol) = cytosol * MM(V_bcysc, K_bcysc, b_cys)
- function_4_VcMTCH_1(K_10f_MTCH, K_1cf_MTCH, Vf_cMTCH, Vr_MTCH, c_10f, c_1cf) = MM(Vf_cMTCH, K_1cf_MTCH, c_1cf) - MM(Vr_MTCH, K_10f_MTCH, c_10f)
- function_4_V_c_gsgLb_1(K_gsgLb, V_gsgLb, c_gsg, cytosol) = cytosol * MM(V_gsgLb, K_gsgLb, c_gsg)
- function_4_V_GNMT_1(K_gly_GNMT, K_sam_GNMT, Ki_GNMT, Vm_GNMT, c_5mf, c_gly, cytosol, sah, sam) = cytosol * MM_twosubst(Vm_GNMT, K_sam_GNMT, K_gly_GNMT, sam, c_gly) * 1 / (1 + sah / Ki_GNMT) * 4.8 / (0.35 + c_5mf)
- function_4_V_MS_1(H2O2, K_5mf_MS, K_hcy_MS, Ki_MS, Vm_MS, c_5mf, hcy, ssH2O2) = MM_twosubst(Vm_MS, K_5mf_MS, K_hcy_MS, c_5mf, hcy) * (ssH2O2 + Ki_MS) / (H2O2 + Ki_MS)
- function_4_V_SDH_1(K_src_SDH, K_thf_SDH, Vm_SDH, m_thf, mito, src) = mito * MM_twosubst(Vm_SDH, K_thf_SDH, K_src_SDH, m_thf, src)

Parameters
V_gshHb = 150; K_gshHb = 150; V_gshLb = 1100; h_gshLb = 3; K_gshLb = 3000; V_gsgHb = 40; K_gsgHb = 1250; V_gsgLb = 4025; K_gsgLb = 7100; V_bcysc = 14950; K_bcysc = 2100; V_bglutc = 28000
K_bglutc = 300; k_out_glu = 1; V_bglyc = 4600; K_bglyc = 150; k_out_gly = 1; V_bserc = 2700; K_bserc = 150; k_out_ser = 1; V_bmetc = 913.4; K_bmetc = 150; k_out_met = 1; Vm_mFTD = 1050
K_10f_FTD = 20; Vf_mSHMT = 11440; K_thf_SHMT = 50; K_ser_SHMT = 600; Vr_mSHMT = 3e+07; K_gly_SHMT = 10000; K_2cf_SHMT = 3200; Vf_mFTS = 2000; K_thf_mFTS = 3; K_coo_mFTS = 43; Vr_mFTS = 6300; K_10f_mFTS = 22
k1_mNE = 0.03; k2_mNE = 20; Vm_GDC = 15000; K_thf_GDC = 50; K_gly_GDC = 3400; Vm_SDH = 15000; K_thf_SDH = 50; K_src_SDH = 320; Vm_DMGD = 15000; K_thf_DMGD = 50; K_dmg_DMGD = 50; Vf_mMTD = 180000
K_2cf_MTD = 2; Vr_MTD = 594000; K_1cf_MTD = 10; Vf_mMTCH = 790000; K_1cf_MTCH = 250; Vr_MTCH = 20000; K_10f_MTCH = 100; V_mser = 10000; K_mser = 5700; V_cser = 10000; K_cser = 5700; k_in_coo = 100
k_out_coo = 100; V_mgly = 10000; K_mgly = 5700; V_cgly = 10000; K_cgly = 5700; Vm_MS = 500; K_5mf_MS = 25; K_hcy_MS = 1; ssH2O2 = 0.01; Ki_MS = 0.01; Vm_DHFR = 2000; K_dhf_DHFR = 0.5
K_NADPH_DHFR = 4; Vm_cFTD = 500; Vm_PGT = 24300; K_10f_PGT = 4.9; K_GAR_PGT = 520; Vm_cFTS = 3900; K_thf_cFTS = 3; K_coo_cFTS = 43; Vf_cSHMT = 5200; Vr_cSHMT = 1.5e+07; k1_cNE = 0.03; k2_cNE = 22
Vm_TS = 5000; K_DUMP_TS = 6.3; K_2cf_TS = 14; Vm_MTHFR = 5300; K_2cf_MTHFR = 50; K_NADPH_MTHFR = 16; Vf_cMTD = 80000; Vr_cMTD = 600000; Vf_cMTCH = 500000; Vm_ART = 55000; K_10f_ART = 5.9; K_aic_ART = 100
Vm_BHMT = 2160; K_hcy_BHMT = 12; K_bet_BHMT = 100; Ki_BHMT = 0.01; Vm_MAT1 = 260; Km_MAT1 = 41; Ki_MAT1 = 2140; Vm_MAT3 = 220; Km_MAT3 = 300; Ka_MAT3 = 360; Ki_MAT3 = 4030; Vm_GNMT = 260
K_sam_GNMT = 63; K_gly_GNMT = 130; Ki_GNMT = 18; Vm_DNMT = 180; Km_DNMT = 1.4; Ki_DNMT = 1.4; Vf_SAHH = 320; K_sah_SAHH = 6.5; Vr_SAHH = 4530; K_hcy_SAHH = 150; Vm_CBS = 420000; K_hcy_CBS = 1000
K_ser_CBS = 2000; Ka_CBS = 0.035; Vm_CTGL = 1500; K_cyt_CTGL = 500; Vm_GCS = 3600; Ke_GCS = 5597; K_cys_GCS = 100; K_glu_GCS = 1900; Ki_GCS = 8200; Kp_GCS = 300; Ka_GCS = 0.01; Vm_GS = 5400
Ke_GS = 5600; K_gly_GS = 300; K_glc_GS = 22; Kp_GS = 30; Vm_GPX = 4500; K_gsh_GPX = 1330; K_H2O2_GPX = 0.09; Vm_GR = 892.5; K_gsg_GR = 107; K_NADPH_GR = 10.4; dinner = 3.25; lunch = 1.75
breakfast = 1.75; fasting = 0.25; b_met_basal = 30; b_ser_basal = 150; V_oGly_b_basal = 630; V_oGlu_b_basal = 273; V_oCys_b_basal = 70; k_out_cys = 1; parameter_1 (Vm_ODC) = 72.2557; parameter_2 (Vm_SSAT) = 42.2854; parameter_3 (Vm_SAMDC) = 21.134; parameter_4 (ANTZ) = 0.584978
parameter_5 (Ke_POL) = 1; parameter_6 (Kd_ODC) = 3; parameter_7 (Ks_ODC) = 300; parameter_8 (Kd_SSAT) = 12; parameter_9 (Ks_SSAT) = 0.06; parameter_10 (Kd_SAMDC) = 1.2; parameter_11 (Ks_SAMDC) = 60; parameter_12 (Kd_ANTZ) = 0.02; parameter_13 (Ks_ANTZ) = 0.02; parameter_16 (R) = 0.24

Initial assignments
- c_thf = Fol / (2 * 3 / 4) - (c_5mf + c_2cf + c_1cf + c_10f + c_dhf)
- m_thf = Fol / (2 * 1 / 4) - (m_2cf + m_1cf + m_10f)

This is Reyes-Palomares2012 - a combined model hepatic polyamine and sulfur aminoacid metabolism - version1 (BioModels BIOMD0000000674).

Organism: Homo sapiens
Publication: PMID 21814788, PMID 18442411
Annotated as: GO:0000096, GO:0006595

Reyes-Palomares2012 - a combined model hepatic polyamine and sulfur aminoacid metabolism - version1
Mammalian polyamine metabolism consists of a bi-cycle with two required entrances, omithine and S-adenosyl methionine (SAM), and several alternative exists. The relevant regulatory roles of the short half-life enzymes ornithine decarboxylase (ODC), S-adenosyl methione decarboxylase (SAMDC) and spermindine/spermine acetyl transferase (SSAT) in polyamine metabolism are well studied, and has been modelled here.
This model is described in the article:
A combined model of hepatic polyamine and sulfur amino acid metabolism to analyze S-adenosyl methionine availability.
Reyes-Palomares A, Montañez R, Sánchez-Jiménez F, Medina MA.
Amino Acids 2012 Feb; 42(2-3): 597-610
Abstract:
Many molecular details remain to be uncovered concerning the regulation of polyamine metabolism. A previous model of mammalian polyamine metabolism showed that S-adenosyl methionine availability could play a key role in polyamine homeostasis. To get a deeper insight in this prediction, we have built a combined model by integration of the previously published polyamine model and one-carbon and glutathione metabolism model, published by different research groups. The combined model is robust and it is able to achieve physiological steady-state values, as well as to reproduce the predictions of the individual models. Furthermore, a transition between two versions of our model with new regulatory factors added properly simulates the switch in methionine adenosyl transferase isozymes occurring when the liver enters in proliferative conditions. The combined model is useful to support the previous prediction on the role of S-adenosyl methionine availability in polyamine homeostasis. Furthermore, it could be easily adapted to get deeper insights on the connections of polyamines with energy metabolism.
Notes by the author:
This model combines BIOMD0000000190 and BIOMD0000000268 from BioModels Database, both models include corrections respect to their originals publications. (part 2 of 2)